Ctif: innate immunity interactions
Curated in InnateDB. Organism: Mus musculus.

- Ctif interacts with Tal1 (physical association; Ctif dna). chromatin immunoprecipitation assay, hematopoietic progenitor cell, hematopoietic cell line, PMID 19346495